RHEA:12440: saccharopine dehydrogenase (NAD(+), L-lysine-forming)

Enzyme classification: EC 1.5.1.7, saccharopine dehydrogenase (NAD(+), L-lysine-forming)
Equation: L-saccharopine + NAD(+) + H2O = L-lysine + 2-oxoglutarate + NADH + H(+)
Left side:
- L-saccharopine [L-saccharopinate(1−)]: CHEBI:57951; formula C11H19N2O6, charge -1; SMILES [NH3+][C@@H](CCCC[NH2+][C@@H](CCC(=O)[O-])C(=O)[O-])C(=O)[O-]
- NAD(+) [NAD(1−)]: CHEBI:57540; formula C21H26N7O14P2, charge -1; SMILES NC(=O)c1ccc[n+]([C@@H]2O[C@H](COP(=O)([O-])OP(=O)([O-])OC[C@H]3O[C@@H](n4cnc5c(N)ncnc54)[C@H](O)[C@@H]3O)[C@@H](O)[C@H]2O)c1
- H2O [water]: CHEBI:15377; formula H2O, charge 0; SMILES O
Right side:
- L-lysine [L-lysinium(1+)]: CHEBI:32551; formula C6H15N2O2, charge 1; SMILES [NH3+]CCCC[C@H]([NH3+])C(=O)[O-]
- 2-oxoglutarate [2-oxoglutarate(2−)]: CHEBI:16810; formula C5H4O5, charge -2; SMILES O=C([O-])CCC(=O)C(=O)[O-]
- NADH [NADH(2−)]: CHEBI:57945; formula C21H27N7O14P2, charge -2; SMILES NC(=O)C1=CN([C@@H]2O[C@H](COP(=O)([O-])OP(=O)([O-])OC[C@H]3O[C@@H](n4cnc5c(N)ncnc54)[C@H](O)[C@@H]3O)[C@@H](O)[C@H]2O)C=CC1
- H(+) [hydron]: CHEBI:15378; formula H, charge 1; SMILES [H+]
Reaction SMILES (left to right): [NH3+][C@@H](CCCC[NH2+][C@@H](CCC(=O)[O-])C(=O)[O-])C(=O)[O-].NC(=O)C1=CC=C[N+]([C@@H]2O[C@H](COP(=O)([O-])OP(=O)([O-])OC[C@H]3O[C@@H](N4C=NC5=C4N=CN=C5N)[C@H](O)[C@@H]3O)[C@@H](O)[C@H]2O)=C1.[H]O[H]>>[NH3+]CCCC[C@H]([NH3+])C(=O)[O-].O=C([O-])CCC(=O)C(=O)[O-].NC(=O)C1=CN([C@@H]2O[C@H](COP(=O)([O-])OP(=O)([O-])OC[C@H]3O[C@@H](N4C=NC5=C4N=CN=C5N)[C@H](O)[C@@H]3O)[C@@H](O)[C@H]2O)C=CC1.[H+]
Status: approved, chemically balanced.
Gene Ontology function: GO:0004754 saccharopine dehydrogenase (NAD+, L-lysine-forming) activity
Cross-references: MetaCyc 1.5.1.7-RXN; KEGG R00715

Enzymes curated in Swiss-Prot (8 proteins, 8 organisms):
- Saccharomyces cerevisiae (strain ATCC 204508 / S288c) (Baker's yeast): LYS1, Saccharopine dehydrogenase [NAD(+), L-lysine-forming] (P38998; experimental; PMID:17002315, PMID:4287986, PMID:4318475)
- Aspergillus nidulans (strain FGSC A4 / ATCC 38163 / CBS 112.46 / NRRL 194 / M139) (Emericella nidulans): lysA, Saccharopine dehydrogenase [NAD(+), L-lysine-forming] (Q870G1; by similarity)
- Candida albicans (strain SC5314 / ATCC MYA-2876) (Yeast): LYS1, Saccharopine dehydrogenase [NAD(+), L-lysine-forming] (P43065; by similarity)
- Candida glabrata (strain ATCC 2001 / BCRC 20586 / JCM 3761 / NBRC 0622 / NRRL Y-65 / CBS 138) (Yeast) (Nakaseomyces glabratus): LYS1, Saccharopine dehydrogenase [NAD(+), L-lysine-forming] (Q6FU27; by similarity)
- Eremothecium gossypii (strain ATCC 10895 / CBS 109.51 / FGSC 9923 / NRRL Y-1056) (Yeast) (Ashbya gossypii): LYS1, Saccharopine dehydrogenase [NAD(+), L-lysine-forming] (Q75BV4; by similarity)
- Neurospora crassa (strain ATCC 24698 / 74-OR23-1A / CBS 708.71 / DSM 1257 / FGSC 987): lys-4, Saccharopine dehydrogenase [NAD(+), L-lysine-forming] (Q7SFX6; by similarity)
- Schizosaccharomyces pombe (strain 972 / ATCC 24843) (Fission yeast): lys3, Saccharopine dehydrogenase [NAD(+), L-lysine-forming] (Q09694; by similarity)
- Yarrowia lipolytica (strain CLIB 122 / E 150) (Yeast) (Candida lipolytica): LYS5, Saccharopine dehydrogenase [NAD(+), L-lysine-forming] (P38997; by similarity)

Literature: PMID:17223709, PMID:6712252, PMID:7021257, PMID:4318475, PMID:17002315, PMID:4287986
